MNXR179176: aminopeptidase (ala-gln)

Reaction: L-alanine + L-glutamine = L-ala-L-gln + H2O
Not balanced or not checked.
Compounds:
- L-alanine (MNXM1105732; chebi:57972), C3H7NO2, charge 0, SMILES C[C@H]([NH3+])C(=O)[O-]
- L-glutamine (MNXM37; chebi:58359), C5H10N2O3, charge 0, SMILES NC(=O)CC[C@H]([NH3+])C(=O)[O-]
- L-ala-L-gln (MNXM527715; seedM:cpd29696)
- H2O (WATER; mnx:WATER), H2O, charge 0, SMILES [H]O[H]

The same reaction in each source database:
- ModelSEED rxn30241 (aminopeptidase (ala-gln); AMPEPAQ): H2O + L-ala-L-gln = L-Alanine + L-Glutamine
